1-Hydroxy-2-(beta-D-glucosyloxy)-9,10-anthraquinone (cpd02875) in ModelSEED biochemistry

formula C20H18O9, charge 0, mass 402.0; SMILES O=C1c2ccccc2C(=O)c2c1ccc(O[C@@H]1O[C@H](CO)[C@@H](O)[C@H](O)[C@H]1O)c2O; InChIKey LPUCQUKLBVSNAF-UJXPUUNTSA-N

Synonyms: 1,2-dihydroxy-9,10-anthraquinone 2-O-beta-D-glucopyranoside; 1-hydroxy-2-(beta-D-glucopyranosyloxy)-9,10-anthraquinone; 1-hydroxy-2-(beta-D-glucosyloxy)-9,10- anthraquinone; 1-hydroxy-9,10-dioxo-9,10-dihydroanthracen-2-yl beta-D-glucopyranoside; 2-(beta-D-glucopyranosyloxy)-1-hydroxy-9,10-anthracenedione; 2-alizarin-beta-D-glucoside; alizarin-2-beta-D-glucopyranoside

KEGG C04719; MetaCyc 1-HYDROXY-2-BETA-D-GLUCOSYLOXY-910-AN; ChEBI 17770

Formed in:
- UDP-glucose + Alizarin => UDP + H+ + 1-Hydroxy-2-(beta-D-glucosyloxy)-9,10-anthraquinone (rxn02550, EC 2.4.1.103)
- Alizarin + UDP-GLUCOSE => UDP + H+ + 1-Hydroxy-2-(beta-D-glucosyloxy)-9,10-anthraquinone (rxn19130, EC 2.4.1.103)